menaquinone C(8)-methyltransferase
Rhea reaction RHEA:57700

Enzyme classification: EC 2.1.1.350, menaquinone C(8)-methyltransferase
Equation: a 2-demethylmenaquinone + reduced [flavodoxin] + 2 S-adenosyl-L-methionine = a 2-demethyl-8-methylmenaquinone + oxidized [flavodoxin] + 5'-deoxyadenosine + L-methionine + S-adenosyl-L-homocysteine + 3 H(+)
Participants:
- a 2-demethylmenaquinone: POLYMER:9536; formula C10H6O2(C5H8)n, charge (0)(0)n; polymer of CHEBI:28192
- reduced [flavodoxin]: GENERIC:10622; reactive part FMNH2 (CHEBI:57618)
- 2 x S-adenosyl-L-methionine [S-adenosyl-L-methionine zwitterion]: CHEBI:59789; formula C15H23N6O5S, charge 1; SMILES C[S+](CC[C@H]([NH3+])C(=O)[O-])C[C@H]1O[C@@H](n2cnc3c(N)ncnc32)[C@H](O)[C@@H]1O
- a 2-demethyl-8-methylmenaquinone: POLYMER:14969; formula C11H8O2(C5H8)n, charge (0)(0)n; polymer of CHEBI:142111
- oxidized [flavodoxin]: GENERIC:10623; reactive part FMN (CHEBI:58210)
- 5'-deoxyadenosine: CHEBI:17319; formula C10H13N5O3, charge 0; SMILES C[C@H]1O[C@@H](n2cnc3c(N)ncnc32)[C@H](O)[C@@H]1O
- L-methionine [L-methionine zwitterion]: CHEBI:57844; formula C5H11NO2S, charge 0; SMILES CSCC[C@H]([NH3+])C(=O)[O-]
- S-adenosyl-L-homocysteine [S-adenosyl-L-homocysteine zwitterion]: CHEBI:57856; formula C14H20N6O5S, charge 0; SMILES Nc1ncnc2c1ncn2[C@@H]1O[C@H](CSCC[C@H]([NH3+])C(=O)[O-])[C@@H](O)[C@H]1O
- 3 x H(+) [hydron]: CHEBI:15378; formula H, charge 1; SMILES [H+]
Status: approved, chemically balanced.
Cross-references: MetaCyc RXN-18518; KEGG R12239

Literature: PMID:28164386
